Illustration of the main components of the ACE/ANGII/AT1R and ACE2/ANG(1–7)/MASR axes along with the other molecular components reported to be involved in SARS-CoV-2 infection (e.g
Expression profiling meta-analysis of ACE2 and TMPRSS2, the putative anti-inflammatory receptor and priming protease of SARS-CoV-2 in human cells, and identification of putative modulators. Eirini Gkogkou, et al. Redox Biol. 2020 Sep;36:101615. PMC7311357, F1

Illustration of the main components of the ACE/ANGII/AT1R and ACE2/ANG(1–7)/MASR axes along with the other molecular components reported to be involved in SARS-CoV-2 infection (e.g. TMPRSS2 or FURIN) in human cells. The pathway of SARS-CoV-2 endocytosis and replication in cells is also indicated. ❶ SARS-CoV-2 (extracellular or in circulation); ❷ binding to ACE2; ❸ TMPRSS2 priming; ❹ clathrin-mediated endocytosis (entry to early and acidic late -microtubule bound-endosomes); ❺, ❻ uncoating and viral proteins synthesis in free and endoplasmic reticulum (ER) attached ribosomes; ❼ vesicle-mediated exocytosis; ❽ MHC class II and MHC class I antigen (Ag) presentation by endocytic compartments and proteasome respectively; ❾ immune cells attraction and development of immunity or elimination of infected cells. The hemagglutinin-esterase dimmer component of SARS-CoV-2 is not shown. → induction, ┤inhibition.

Possible Homo sapiens genes, matched automatically to the figure's text: CTSL, CTSB, ACE, AGT, ACE2, TMPRSS2, FURIN, APC
Possible Mus musculus genes, matched automatically to the figure's text: Ctsl, Ctsb, Ace, Agt, Ace2, Tmprss2, Furin, ag, Apc
